MESTIT1 (Homo sapiens): relations recorded in Comparative Toxicogenomics Database

MESTIT1 is affected by bisphenol F [PMID 33476716].